A biosynthetic gene cluster
Organism: Mycolicibacterium smegmatis MC2 155 (NCBI taxon 246196)
Biosynthetic class: NRPS, Type I
Locus: AY439015.3
Annotation: completeness unknown, quality questionable.

Genes, in cluster order
mmpS4 (ABB72060.1; 139 aa, + strand): MmpS4
mmpl4a (ABB72061.1; 960 aa, + strand): Mmpl4a. predicted role: biosynthetic, additional
mmpL4b (ABB72062.1; 994 aa, + strand): Mmpl4b. predicted role: biosynthetic, additional
rv1174c (ABB72063.1; 112 aa, - strand): Rv1174c
rmlA (ABB72064.1; 288 aa, - strand): RmlA. predicted role: biosynthetic, additional; domains NTP_transf_3
gtf3 (ABB72065.1; 422 aa, + strand): Gtf3. predicted role: biosynthetic, additional; domains Glyco_transf_28
rmlB (ABB72066.1; 376 aa, + strand): RmlB. predicted role: biosynthetic, additional; domain order NAD_binding_4
rmt2 (ABB72067.1; 302 aa, + strand): Rmt2
rmt4 (ABB72068.1; 266 aa, + strand): Rmt4
gtf1 (ABB72069.1; 422 aa, + strand): Gtf1. predicted role: biosynthetic, additional; domains Glyco_transf_28
atf1 (ABB72070.1; 394 aa, + strand): Atf1. predicted role: biosynthetic, additional
rmt3 (ABB72071.1; 296 aa, + strand): Rmt3
gtf2 (ABB72072.1; 417 aa, - strand): Gtf2. predicted role: biosynthetic, additional; domains Glyco_transf_28
fmt (ABB72073.1; 274 aa, + strand): Fmt. predicted role: biosynthetic, additional; domain order oMT
tnpA (AAT01803.2; 413 aa, + strand): TnpA. predicted role: other
tnpR (AAT01804.2; 246 aa, - strand): TnpR
mbtH (AAT01805.1; 76 aa, + strand): MbtH. predicted role: biosynthetic, additional
mps1 (AAT01806.1; 3431 aa, + strand): non-ribosomal peptide synthetase. predicted role: biosynthetic; domain order Condensation_Starter - AMP-binding - PCP - Epimerization - TIGR01720 - Condensation_DCL - AMP-binding - PCP - Epimerization - TIGR01720 - Condensation_DCL
mps2 (AAT01807.1; 2559 aa, + strand): non-ribosomal peptide synthetase. predicted role: biosynthetic; domain order AMP-binding - PCP - Epimerization - TIGR01720 - Condensation_DCL - AMP-binding - PCP - TD
gap (AAT01808.1; 272 aa, + strand): integral membrane protein. predicted role: transport
sap (AAT01809.1; 136 aa, + strand): sigma associated protein
ecf (AAT01810.1; 391 aa, + strand): extra cytoplasmic sigma factor
fadE5 (AAU04876.1; 611 aa, - strand): acyl-coA-dehydrogenase. predicted role: biosynthetic, additional; domains Acyl-CoA_dh_M, Acyl-CoA_dh_1
Rv0926c (AAU04877.1; 362 aa, + strand): conserved hypothetical protein
pks (AAU04878.1; 3652 aa, - strand): polyketide synthase. predicted role: biosynthetic; domain order PKS_KS(Hybrid-KS) - PKS_AT - PKS_KR - PKS_PP - PKS_KS(Modular-KS) - PKS_AT - PKS_DH - PKS_ER - PKS_KR - PKS_PP
papA3 (ABC70852.1; 537 aa, + strand): PapA3. predicted role: biosynthetic, additional; domain order Condensation_Starter
mmpL (ABC70853.1; 1002 aa, + strand): MmpL. predicted role: biosynthetic, additional
fadD28 (ABC70854.1; 569 aa, + strand): FadD28. predicted role: biosynthetic, additional; domain order CAL_domain
pE (ABC70855.1; 383 aa, + strand): PE
ABC70856.1 (229 aa, - strand): Gap-like. predicted role: transport

Assembly line
Modules named Unk have no recorded position, so they may be out of order or listed twice.
Module Unk01 on mps1 (NRPS type1): adenylation selecting phenylalanine [Structure-based inference [PMID 15942014, PMID 16194230]]
Module Unk02 on mps1 (NRPS type1): adenylation selecting threonine [Structure-based inference [PMID 15942014, PMID 16194230]]
Module Unk03 on mps2 (NRPS type1): adenylation selecting alanine [Structure-based inference [PMID 15942014, PMID 16194230]]
Module Unk04 on mps2 (NRPS type1): adenylation selecting alaninol [Structure-based inference [PMID 15942014, PMID 16194230]]

References: PMID 16194230, PMID 16140533, PMID 15942014

This cluster makes glycopeptidolipid (MIBiG BGC0000365).

Compounds
glycopeptidolipid